MNXR166641: ubiquinol oxidase (non-electrogenic)

Reaction: 2 a ubiquinone + 2 H2O = 2 a ubiquinol + O2
Not balanced or not checked.
Compounds:
- a ubiquinone (MNXM1088977; rheaP:9565)
- H2O (WATER; mnx:WATER), H2O, charge 0, SMILES [H]O[H]
- a ubiquinol (MNXM1088978; rheaP:9566)
- O2 (MNXM735438; chebi:15379), O2, charge 0, SMILES O=O
EC numbers: 1.10.3.11 (ubiquinol oxidase (non-electrogenic))

The same reaction in each source database:
- Rhea 30255: 2 a ubiquinol + O2 = 2 a ubiquinone + 2 H2O
